Text mining of the figure suggests these Homo sapiens genes: GAST, LPA, TRO, EGR1, JUND, ATF3, PID1, MAF, TP53, GBP1, ZNF365, JUN, SCARB1

Caption: Pathway analysis. Ingenuity analysis on differentially expressed genes in damaged and undamaged cartilage revealed three protein–protein interaction networks showing significant association. These were, A. Cellular Development, Skeletal and Muscular System Development and function, Lymphoid tissue structure development. B. Inflammatory response, cell death, haematological disease. C. Skeletal and muscular disorders, cell signalling, small molecule biochemistry Nodes shaded grey are genes with significant expression differences in the microarray.
Paper: A gene expression study of normal and damaged cartilage in anteromedial gonarthrosis, a phenotype of osteoarthritis. S. Snelling, et al. Osteoarthritis Cartilage. 2014 Feb;22(2):334-343. PMC3988961, Fig. 3
Pathway figure: Pathway analysis
